# Chondrodysplasia with joint dislocations, GPAPP type
KEGG disease H02306
Category: Congenital malformation

Chondrodysplasia with joint dislocations, GPAPP type is characterized by short stature, chondrodysplasia with brachydactyly, congenital joint dislocations, cleft palate, and facial dysmorphism. It is caused by mutations in IMPAD1, the gene encoding Golgi-resident PAP phosphatase (gPAPP). IMPAD1 inactivation has been shown to produce chondrodysplasia with abnormal joint formation and impaired proteoglycan sulfation.

Genes:
- IMPAD1 (3'(2'), 5'-bisphosphate nucleotidase 2)

Pathways:
- Sulfur metabolism (hsa00920)
- Phosphatidylinositol signaling system (hsa04070)

Classification:
- Human diseases in ICD-11 classification > 20 Developmental anomalies > Multiple developmental anomalies or syndromes > LD24  Syndromes with skeletal anomalies as a major feature

Cross-references:
- ICD-11: LD24.Y
- OMIM: 614078

References:
- Nizon M et al. IMPAD1 mutations in two Catel-Manzke like patients. Am J Med Genet A 158A:2183-7 (2012) doi:10.1002/ajmg.a.35504
- Vissers LE et al. Chondrodysplasia and abnormal joint development associated with mutations in IMPAD1, encoding the Golgi-resident nucleotide phosphatase, gPAPP. Am J Hum Genet 88:608-15 (2011) doi:10.1016/j.ajhg.2011.04.002
